A KEGG ortholog group

Functional classification
  KEGG Orthology (KO) > Brite Hierarchies > Protein families: genetic information processing > Spliceosome
  KEGG Orthology (KO) > Brite Hierarchies > RNA family > Non-coding RNAs
  Spliceosome > Splicing related RNAs
  Non-coding RNAs > Other eukaryotic RNA > Small Cajal body-specific RNA

This ortholog is small Cajal body-specific RNA 17.
KEGG ortholog K27171
Symbol: SCARNA17, U91

Genes in model organisms
  Homo sapiens (human): 124905172, 124905173, 124905174, SCARNA17
  Mus musculus (house mouse): Gm23119
  Rattus norvegicus (rat): Scarna17

References
  Darzacq X et al. Cajal body-specific small nuclear RNAs: a novel class of 2'-O-methylation and pseudouridylation guide RNAs. EMBO J 21:2746-56 (2002) PMID:12032087
